Operon: yrzM to yrkL operon
Species: Bacillus subtilis 168
Database: SubtiWiki

Genes in order:
1. yrzM (BSU_26558): unknown
2. yrkD (BSU_26550): unknown
3. yrkE (BSU_26540): unknown
4. yrkF (BSU_26530): unknown
5. yrkH (BSU_26510): unknown
6. yrkI (BSU_26500): unknown
7. yrkJ (BSU_26490): unknown
8. yrkK (BSU_26480): unknown
9. yrkM
